GGA1: pathway-derived functional interactions
Reactome functional interaction network. Organism: Homo sapiens.

- GGA1 is functionally linked, without direction, to [same complex, shared input] BACE1, TBC1D3.
- GGA1 is functionally linked, without direction, to [same complex] RAB5A, RAB5B, RAB5C, RABEP1, RABGEF1.